Left side:
- 5-carboxymethylaminomethyl-2-thiouridine(34) in tRNA: GENERIC:18103; reactive part 5-carboxymethylaminomethyl-2-thiouridine 5'-phosphate residue (CHEBI:191181, position 34)
- A [hydrogen acceptor]: CHEBI:13193; formula R, charge 0; SMILES *
- H2O [water]: CHEBI:15377; formula H2O, charge 0; SMILES O
Right side:
- 5-aminomethyl-2-thiouridine(34) in tRNA: GENERIC:10197; reactive part 5-aminomethyl-2-thiouridine 5'-phosphate residue (CHEBI:74454, position 34)
- glyoxylate: CHEBI:36655; formula C2HO3, charge -1; SMILES O=CC(=O)[O-]
- AH2 [hydrogen donor]: CHEBI:17499; formula H2R, charge 0; SMILES [H]*[H]
Reaction SMILES (left to right): *O[C@H]1[C@@H](O)[C@H](N2C=C(C[NH2+]CC(=O)[O-])C(=O)NC2=S)O[C@@H]1COP(*)(=O)[O-].*.[H]O[H]>>*O[C@H]1[C@@H](O)[C@H](N2C=C(C[NH3+])C(=O)NC2=S)O[C@@H]1COP(*)(=O)[O-].[H]C(=O)C(=O)[O-].[H]*[H]
Status: approved, chemically balanced.

Literature: PMID:18186482, PMID:23617613, PMID:3298234, PMID:15247431

These participants make up RHEA:72279: 5-carboxymethylaminomethyl-2-thiouridine(34) in tRNA + A + H2O = 5-aminomethyl-2-thiouridine(34) in tRNA + glyoxylate + AH2
Cross-references: EcoCyc RXN0-7081; MetaCyc RXN0-7081; KEGG R08702
